Enzyme: Latia-luciferin monooxygenase (demethylating)
EC 1.14.99.21
Class: Oxidoreductases > Acting on paired donors, with incorporation or reduction of molecular oxygen > Miscellaneous
Systematic name: Latia-luciferin,hydrogen-donor:oxygen oxidoreductase (demethylating)
Also called: luciferase (Latia luciferin); Latia luciferin monooxygenase (demethylating)

Reaction
Latia luciferin + reduced acceptor + 2 O2 = oxidized Latia luciferin + CO2 + formate + acceptor + H2O + hnu

Reactions in KEGG
Latia luciferin + Reduced acceptor + 2 Oxygen <=> Oxidized Latia luciferin + hn + Formate + Acceptor + CO2 + H2O (R03907)

Substrates
Latia luciferin; reduced acceptor; O2

Products
oxidized Latia luciferin; CO2; formate; acceptor; H2O; hnu

Comment
A flavoprotein. Latia is a bioluminescent mollusc. The reaction possibly involves two enzymes, an oxygenase followed by a monooxygenase for the actual light-emitting step.

History
EC 1.14.99.21 created 1976, modified 1982

References
Shimomura O and Johnson FH. The structure of Latia luciferin. Biochemistry 7:1734-8 (1968) PMID:5650377
Shimomura O et al. Reactions involved in bioluminescence systems of limpet (Latia neritoides) and luminous bacteria. Proc Natl Acad Sci U S A 69:2086-9 (1972) PMID:4506078
